orcinol
Mus musculus, Comparative Toxicogenomics Database, MeSH C005282

Effects on cell and tissue processes:
- orcinol results in increased positive regulation of cell death, in RAW 264.7 Cells (PMID 25977379)
